Putrescine biosynthesis via agmatine pathway in Latilactobacillus sakei subsp. sakei (strain 23K) (Lactobacillus sakei subsp. sakei)

Class: Amine and polyamine biosynthesis

Sub-pathway: putrescine from N-carbamoylputrescine (transferase route)
Step 1 of 1: Putrescine carbamoyltransferase, gene ptcA (LCA_0067), UniProt Q38ZL1, EC 2.1.3.6
  carbamoyl phosphate + putrescine = N-carbamoylputrescine + phosphate + H(+) [RHEA:21936]
  Location: Cytoplasm
  Evidence for the pathway: by sequence model
